Caption: Glutarate synthesis pathway from vanillic acid in Novosphingobium aromaticivorans. Reactions blocked by gMCS 1,2 and 3 are marked with a red cross. HTHDP: (2S,4S)-4-hydroxy-2,3,4,5-tetrahydrodipicolinate; THDP: 2,3,4,5-tetrahydrodipicolinate; SAOH: N-succinyl-2-l-amino-6-oxoheptanedioate; SDAH: N-succinyl-LL-2,6-diaminoheptanedioate; DAH: LL-2,6-diaminoheptanedioate; mDAH: meso-2,6-diaminoheptanedioate; 5-APA: 5-aminopentanamide; 5-AP: 5-aminopentanoate; OG: 2-oxoglutarate; 5-OP: 5-oxopentanoate; S-AMDHP: S-aminomethyldihydrolipoylprotein; THF: tetrahydrofolate; mTHF: 5,10-methylenetetrahydrofolate; NH3: ammonia; DHP: dihydrolipoylprotein
Paper: Obtaining PDC and other high-added value products from lignin by in silico genetic engineering in Novosphingobium aromaticivorans
. Isabel María Fernández, et al. J Integr Bioinform. 2026 Feb 25;22(3). PMC13066346, F4
Pathway figure: Glutarate synthesis pathway from vanillic acid in Novosphingobium aromaticivorans
